MNXR183137: reaction in the MetaNetX namespace

Reaction: AH2 + (Glc)1(Glc-1,5-lactone)1 = A + D-cellobiose
Not balanced or not checked.
Compounds:
- AH2 (MNXM1102421; seedM:cpd11610)
- (Glc)1(Glc-1,5-lactone)1 (MNXM174041; seedM:cpd21694)
- A (MNXM35; chebi:13193), H4*, charge 0, SMILES [H][*]([H])([H])[H]
- D-cellobiose (MNXM726888; chebi:17057), C12H22O11, charge 0, SMILES OC[C@H]1O[C@@H](O[C@H]2[C@H](O)[C@@H](O)C(O)O[C@@H]2CO)[C@H](O)[C@@H](O)[C@@H]1O

The same reaction in each source database:
- ModelSEED rxn39673: CELB + A = AH2 + (Glc)1(Glc-1,5-lactone)1
